Reaction catalysed:
- 2 catechol + O2 = 2 1,2-benzoquinone + 2 H2O
Rhea reactions: 2 catechol + O2 = 2 1,2-benzoquinone + 2 H2O (RHEA:21632)
Cofactors recorded on its proteins: Cu(2+) (15)

Swiss-Prot proteins (16 in 10 organisms):
- Anopheles albimanus (New world malaria mosquito): PEROX (A0A1Y9G8H0)
- Ipomoea batatas (Sweet potato) (Convolvulus batatas): co-1 (Q9ZP19), co-2 (Q9MB14)
- Malus domestica (Apple) (Pyrus malus): P43309
- Prunus armeniaca (Apricot) (Armeniaca vulgaris): PPO (O81103)
- Solanum lycopersicum (Tomato) (Lycopersicon esculentum): Q08303, Q08304, Q08305, Q08306, Q08307, Q08296
- Solanum tuberosum (Potato): Q06355
- Spinacia oleracea (Spinach): P43310
- Vicia faba (Broad bean) (Faba vulgaris): Q06215
- Vitis vinifera (Grape): P43311
- Zingiber officinale (Ginger) (Amomum zingiber): P85026

This is EC 1.10.3.1, catechol oxidase.
Other names: diphenol oxidase; o-diphenolase; phenolase; polyphenol oxidase; tyrosinase
Class: Oxidoreductases (EC 1.-.-.-) > Acting on diphenols and related substances as donors (EC 1.10.-.-) > With oxygen as acceptor (EC 1.10.3.-)
Comments:
- A type 3 copper protein that catalyzes exclusively the oxidation of catechols (i.e., o-diphenols) to the corresponding o-quinones.
- The enzyme also acts on a variety of substituted catechols.
- It is different from tyrosinase, EC 1.14.18.1, which can catalyze both the monooxygenation of monophenols and the oxidation of catechols.
